iEC042_1314: Glycolysis/Gluconeogenesis
Organism: Escherichia coli 042
22 reactions and 32 genes.

- D-Glycerate 2-phosphate ⇌ H2O + Phosphoenolpyruvate in the cytosol. Enolase (EC 4.2.1.11), encoded by eno [EC042_2978].
- ADP + H+ + Phosphoenolpyruvate → ATP + Pyruvate in the cytosol. Pyruvate kinase (EC 2.7.1.40), encoded by pykA [EC042_2021] or pykF [EC042_1843].
- CoA + NAD+ + Pyruvate → Acetyl-CoA + CO2 + NADH in the cytosol. Pyruvate dehydrogenase (EC 1.8.1.4, 1.2.1.51, 1.2.4.1, 2.3.1.12), encoded by aceE [EC042_0113] and aceF [EC042_0114] and lpdA [EC042_0115].
- ATP + H2O + Pyruvate → AMP + 2 H+ + Phosphoenolpyruvate + Phosphate in the cytosol. Phosphoenolpyruvate synthase (EC 2.7.9.2), encoded by ppsA [EC042_1869].
- D-Glucose 1-phosphate + H2O → D-Glucose + Phosphate in the periplasm. Glucose-1-phosphatase (EC 3.1.3.10), encoded by agp [EC042_1078].
- D-Glycerate 2-phosphate ⇌ 3-Phospho-D-glycerate in the cytosol. Phosphoglycerate mutase (EC 5.4.2.1, 5.4.2.11, 5.4.2.12), encoded by gpmI [EC042_3922] or gpmB [EC042_4892] or gpmA [EC042_0775].
- 3-Phospho-D-glycerate + ATP ⇌ 3-Phospho-D-glyceroyl phosphate + ADP in the cytosol. Phosphoglycerate kinase (EC 2.7.2.3), encoded by pgk [EC042_3135].
- Glyceraldehyde 3-phosphate + NAD+ + Phosphate ⇌ 3-Phospho-D-glyceroyl phosphate + H+ + NADH in the cytosol. Glyceraldehyde-3-phosphate dehydrogenase (EC 1.2.1.12, 1.2.1.59), encoded by gapA [EC042_1945].
- D-Fructose 6-phosphate ⇌ Dihydroxyacetone + Glyceraldehyde 3-phosphate in the cytosol. Fructose 6-phosphate aldolase (EC 4.1.2), encoded by fsaA [EC042_0914] or fsaB [EC042_4322].
- D-Fructose 1,6-bisphosphate ⇌ Dihydroxyacetone phosphate + Glyceraldehyde 3-phosphate in the cytosol. Fructose-bisphosphate aldolase (EC 4.1.2.13), encoded by fbaB [EC042_2329] or EC042_1939 or fbaA [EC042_3134].
- Dihydroxyacetone phosphate ⇌ Glyceraldehyde 3-phosphate in the cytosol. Triose-phosphate isomerase (EC 5.3.1.1), encoded by tpiA [EC042_4293].
- D-Fructose 1,6-bisphosphate + H2O → D-Fructose 6-phosphate + Phosphate in the cytosol. Fructose-bisphosphatase (EC 3.1.3.11), encoded by glpX [EC042_4299] or fbp [EC042_4710] or EC042_3139.
- ATP + D-Fructose 6-phosphate → ADP + D-Fructose 1,6-bisphosphate + H+ in the cytosol. Phosphofructokinase (EC 2.7.1.11), encoded by pfkA [EC042_4290] or pfkB [EC042_1888].
- D-Glucose 6-phosphate ⇌ D-Fructose 6-phosphate in the cytosol. Glucose-6-phosphate isomerase (EC 5.3.1.9), encoded by pgi [EC042_4395].
- D-Glucose 6-phosphate + H2O → D-Glucose + Phosphate in the cytosol. Glucose-6-phosphate phosphatase (EC 3.1.3.9, 3.1.3.58), encoded by EC042_0911.
- ATP + D-Glucose → ADP + D-Glucose 6-phosphate + H+ in the cytosol. Hexokinase (D-glucose:ATP) (EC 2.7.1.1, 2.7.1.2), encoded by glk [EC042_2607].
- Branching glycogen → Glycogen in the cytosol. Glycogen debranching enzyme (bglycogen -> glycogen) (EC 2.4.1.18), encoded by glgX [EC042_3698].
- Glycogen → Branching glycogen in the cytosol. 1,4-alpha-glucan branching enzyme (glycogen -> bglycogen) (EC 2.4.1.18), encoded by glgB [EC042_3699].
- Branching glycogen + Phosphate → D-Glucose 1-phosphate in the cytosol. Glycogen phosphorylase (EC 2.4.1.1), encoded by malP [EC042_3678].
- ATP + D-Glucose 1-phosphate + H+ → ADPglucose + Diphosphate in the cytosol. Glucose-1-phosphate adenylyltransferase (EC 2.7.7.27), encoded by glgC [EC042_3697].
- ADPglucose → ADP + Glycogen + H+ in the cytosol. Glycogen synthase (ADPGlc) (EC 2.4.1.21), encoded by glgA [EC042_3696].
- Glycogen + Phosphate → D-Glucose 1-phosphate in the cytosol. Glycogen phosphorylase, encoded by malP [EC042_3678].

Genes: eno, fsaA, fsaB, fbaB, EC042_1939, fbaA, glpX, fbp, EC042_3139, agp, EC042_0911, gapA, glgX, glgC, glgB, malP, glgA, glk, pfkA, pfkB, pgk, gpmI, gpmB, gpmA, aceE, aceF, lpdA, pgi, ppsA, pykA, pykF, tpiA